Regulon: HSF1 regulon
Organism: Saccharomyces cerevisiae S288c
Source: YEASTRACT+ (part 1 of 2)
Targets: 4350 genes: 373 with DNA binding evidence, 4259 with expression evidence, 282 with both
Sign: positive means that the factor raises the gene's expression
Systematic name: YGL073W
Product: stress-responsive transcription factor HSF1

Chip-on-chip (direct evidence; Harbison 2004, PMID 15343339). Strain S288c. Condition: YPD medium; mid-log phase. Genes bound (9):
KRR1, YDL177C, GID12, SEC1, TRM82, SSH4, YKL123W, RTC1, BSC6

DNA footprinting (direct evidence; Yamamoto 2005, PMID 15647283). Strain S288c. Condition: in vitro. Genes bound (1):
CTH1

EMSA (direct evidence; Yamamoto 2005, PMID 15647283). Strain S288c. Condition: in vitro. Genes bound (1):
PMR1

lacZ - wt vs mutant promoter sequence (direct evidence; Yamamoto 2005, PMID 15647283). Strain S288c. Condition: YPD medium 39ºC (heat shock). Genes bound (2):
FSH1, CYC1

ChIP (direct evidence; Hahn 2006, PMID 16556235). Strain S288c. Genes bound (1):
PDR3

ChIP (direct evidence; Yamamoto 2007, PMID 17586717). Strain S288c. Condition: Heat Shock 28ºC - 39ºC. Genes bound (1):
SIS1

ChIP (direct evidence; Han 2008, PMID 17910533). Strain S288c. Condition: Heat shock. Genes bound (2):
SSA4, SSA3

ChIP (direct evidence; Erkina 2008, PMID 18070923). Strain S288c. Genes bound (3):
SSA4, HSP12, HSP82

ChIP (direct evidence; de Jonge 2017, PMID 27979920). Strain S288C. Condition: SC medium. Genes bound (21):
FES1, RPN4, HSP42, AHA1, HSP78, MDJ1, BTN2, RTS3, HSP104, CPR6, HSP60, HSC82, HCH1, YDJ1, SIS1, HSP10, STI1, MBF1, SSE1, CUR1, SSA1

ChIP-seq (direct evidence; Pincus 2018, PMID 30332327). Strain BY4741. Condition: YPDA (with  0.002% adenine) Rapamycin (1 microM), non-heat shock. Genes bound (18):
FES1, HSP42, AHA1, HSP78, MDJ1, BTN2, HSP104, SSA2, CPR6, HSC82, HCH1, YDJ1, SIS1, STI1, MBF1, HSP82, CUR1, SSA1

ChIP-seq (direct evidence; Pincus 2018, PMID 30332327). Strain BY4741. Condition: YPDA (with  0.002% adenine), 5´heat shock and 120´heat shock. Genes bound (28):
SSE2, APA1, HSP30, EDC2, ARB1, SPI1, ACT1, RIE1, YHL008C, CUP1-1, CUP1-2, KSP1, GRE3, ENO2, TMA10, TSL1, HOR7, IRA2, HRK1, PIN3, GPH1, CDC19, OLA1, REB1, TIP1,
HSP26, UBC4, YBR085C-A

ChIP-seq (direct evidence; Pincus 2018, PMID 30332327). Strain BY4741. Condition: YPDA (with  0.002% adenine), non-heat shock, 5´heat shock and 120´heat shock (39.C)). Genes bound (1):
SSA1

ChIP (direct evidence; Chowdhary 2019, PMID 30605674). Strain BY4741. Condition: YPDA heat-shocked, subjected to 39.C thermal upshift (10min). Genes bound (1):
HSP12

ChIP (direct evidence; Chowdhary 2019, PMID 30605674). Strain BY4741. Condition: YPDA. Genes bound (2):
HSP104, HSP82

ChIP (direct evidence; Chowdhary 2019, PMID 30605674). Strain BY4741. Condition: YPDA pretreated with rapamycin for 90 min. Genes bound (1):
HSP82

ChIP (direct evidence; Vallabhaneni 2021, PMID 34363098). Strain W3031. Condition: SC media. Genes bound (1):
HSP26

ChIP (direct evidence; PMID 37099808). Strain 288c. Condition: YNB medium. Genes bound (2):
DUR12, GLN3

ChIP (direct evidence; PMID 40780415). Strain SMY170. Condition: YPDA medium + heat shock (39ºC). Genes bound (3):
SSA4, HSP104, HSP82

EMSA (direct evidence; Halladay 1995, PMID 7651408). Strain S288c. Condition: in vitro. Genes bound (2):
SSA4, SSA1

DNA footprinting (direct evidence; Giardina 1995, PMID 7739554). Strain S288c. Condition: Heat shock. Genes bound (1):
HSP82

EMSA (direct evidence; Young 1993, PMID 8355706). Strain S288c. Condition: in vitro. Genes bound (2):
SSA4, SSA1

lacZ - wt vs mutant promoter sequence (direct evidence; Young 1993, PMID 8355706). Strain S288c. Condition: heat shock (cells grown to mid log phase at 23ºC and transfered to 37ºC for 15 min). Genes positively regulated (1):
SSA3

Chip-on-chip (direct evidence; Lee 2002, PMID 12399584). Strain S288c. Condition: YPD medium; mid-log phase. Genes bound (106):
APA1, RPN4, YDR010C, SNQ2, MAK21, YDR061W, YDR154C, CPR1, RPA14, YDR157W, HOM2, HSP42, UPC2, AHA1, YAP6, GIC2, HXT3, YEL045C, ARB1, RPS8B, MDJ1, SDS23, PNC1, YGR050C, VPS62,
BTN2, ECL1, TDH3, XKS1, SNG1, YPP1, YGR210C, ZPR1, SOL4, YAP1801, STB5, MET28, SSC1, TAH11, GPM1, ASK1, SFK1, YKR041W, DRE2, UBI4, YLL037W, GRC3, TPO1, ISA1, HSP104,
PAU17, SSA2, HIF1, PUF3, YLR108C, CPR6, YLR217W, TMA10, CUE4, TSL1, SPG4, RTP1, YMR245W, GTO3, HOR7, POP3, HCH1, YNL134C, NIS1, APJ1, YDJ1, MTQ1, SIS1, LST8, ACC1,
ATG19, IRA2, BUB3, HRK1, MBF1, BUD7, YOR300W, RAX1, TYE7, ATG41, SSE1, MAY24, TDA6, CUR1, DEP1, SSA1, YAL004W, EFB1, RIB1, HEK2, HHF1, REB1, YBR051W, YBR071W, SPT7,
UBC4, AAC3, TAD2, KAR2, YDR170W-A, YNCG0034W

Chip-on-chip (direct evidence; Harbison 2004, PMID 15343339). Strain S288c. Genes bound (151):
FES1, YBR116C, TKL2, TEF2, SSE2, FTH1, RIF1, APA1, HSP30, AIT1, UBX3, RPN4, YDR010C, SNQ2, PAA1, INO2, YDR124W, ARO1, VPS61, HPR1, CTH1, GIR2, YDR154C, CPR1, RPA14,
YDR157W, HOM2, HSP42, ATC1, AHA1, HSP78, PIB1, ATP17, JIP4, EDC2, ARB1, PHM8, SSA4, ACT1, MDJ1, ROG1, PNC1, VIR1, PMA1, BRP1, BTN2, ECL1, CHO2, RTS3, TDH3,
SNG1, YPP1, YGR210C, ZPR1, MGA1, FSH1, CUP1-1, CUP1-2, KSP1, SAM35, GRE3, YHR173C, ENO2, DAL7, RPA34, ROQ1, SSC1, TAH11, STE24, GPM1, AIM26, UGP1, UFD4, MRT4, DRE2,
UBI4, YLL037W, NFG1, EMA19, PER33, YLR108C, AHP1, CPR6, HSP60, LCB5, GSP1, TMA10, KAP95, YLR349W, ERO1, CUE4, TSL1, NAT4, ISF1, ILV2, MMT1, HSC82, ROT1, HOR7, ROY1,
HCH1, ESBP6, NAF1, APJ1, YDJ1, MTQ1, SIS1, LST8, CSE2, BSC5, IRA2, SGT2, STI1, HRK1, BUD7, YOR300W, TYE7, ATG41, HSP82, YAR1, MEX67, MRX4, PRP46, YPL150W, SSE1,
SVL3, AEP3, IRC16, YPR039W, TIP41, PIN3, CUR1, CSA1, DPB2, YPR196W, SSA1, EFB1, ILS1, SSA3, YBL073W, REB1, YBR051W, ORC2, HSP26, UBC4, YBR085C-A, IML2, SMC3, JEM1, TAD2,
KAR2

Chip-on-chip (direct evidence; Workman 2006, PMID 16709784). Strain S288c. Genes bound (73):
APA1, RPN4, RPT2, SNQ2, PSF1, CPR1, RPA14, HSP42, AHA1, HSP78, EXG2, TLD1, RNH202, AFG3, EDC2, MDJ1, HSP12, PMR1, PMA1, PMC1, BTN2, RTS3, TDH3, XKS1, SKI6,
YGR210C, ZPR1, RIE1, NOP19, TAH11, GPM1, DRE2, UBI4, TPO1, HSP104, SSA2, POM33, CPR6, NAT4, YMR253C, GFD1, HCH1, APJ1, YDJ1, MTQ1, SIS1, LST8, ZEO1, IRA2, SGT2,
HSP10, STI1, THI72, BUD7, ATG41, HSP82, YAR1, PIN3, ILS1, RIB1, HEK2, SCT1, REB1, REG2, RFS1, UBC4, TEC1, TAD2, KAR2, YGL007C-A, YGL006W-A, MCO10, SPO24

ChIP-seq (direct evidence; Pincus 2018, PMID 30332327). Strain BY4741. Condition: YPDA (with  0.002% adenine), non-heat shock, 5´heat shock and 120´heat shock. Genes bound (40):
FES1, TEF2, PGK1, RPN4, SNQ2, CTH1, CPR1, HSP42, AHA1, HSP78, GIC2, SSA4, MDJ1, PMA1, BTN2, RTS3, TDH3, ZPR1, SSC1, UBI4, HSP104, SSA2, CPR6, HSP60, HSC82,
HCH1, APJ1, YDJ1, SIS1, BSC5, STI1, MBF1, TYE7, ATG41, HSP82, SSE1, CUR1, KAR2, SPO24, YDR261C-D

ChIP-seq (direct evidence; Pincus 2018, PMID 30332327). Strain BY4741. Condition: YPDA (with  0.002% adenine), 5' heat shock. Genes bound (42):
FES1, SSE2, APA1, HSP30, RPN4, HSP42, AHA1, HSP78, SSA4, SPI1, MDJ1, BTN2, ZPR1, RIE1, KSP1, GRE3, SSC1, UBI4, HSP104, SSA2, CPR6, HSP60, TMA10, HSC82, HCH1,
APJ1, YDJ1, SIS1, BSC5, IRA2, HSP10, STI1, HRK1, MBF1, ATG41, HSP82, SSE1, PIN3, CUR1, SSA1, HSP26, KAR2

ChIP-exo (direct evidence; Rossi 2021, PMID 33692541). Strain BY4741. Condition: YPD medium, 25.C. Genes bound (199):
FES1, EXO84, TEF2, SSE2, NPL4, APA1, ADP1, PGK1, SRD1, BPL1, UBP1, CBS1, COX9, GPD1, RPN4, GAL3, SNQ2, EMC10, YOS9, IPT1, VBA4, GIR2, CPR1, RPA14, HSP42,
TCP1, UPC2, AHA1, HSP78, SSD1, GIC2, YDR341C, TOM1, EMI1, GRX2, POL5, GLY1, IES6, ANP1, UTR5, HYP2, GTT3, YER034W, EDC2, ARB1, PHM8, MET6, SAK1, BMH1, MDJ1,
YFL015C, HSP12, ANK1, MDM34, CDC55, RPS26A, HSF1, OLE1, PNC1, VIR1, ATE1, BRP1, CDH1, YGR050C, RPL11B, PRP31, VPS62, BTN2, GTO1, TDH3, YGR210C, ZPR1, ARN2, RIM4, KSP1,
MSH1, SPC97, YHR173C, ENO2, OYE2, SET5, PAN6, TAO3, RPI1, MRS1, JJJ2, SET4, TDH2, SSC1, TAH11, ADO1, KDX1, MRPL31, CMC1, SRX1, RGT1, TTI1, UFD4, UBI4, ENT4,
ISA1, HSP104, SSA2, MMM1, ORC3, PET309, EMP46, YLR108C, AHP1, CPR6, COA4, MSC3, HSP60, TMA7, RED1, CTS1, SEN1, TAF8, ADH3, AIM36, HSC82, MRPL24, RSN1, GAS1, MRPL10,
POP3, HCH1, NAM9, EAF7, NIS1, APJ1, YDJ1, MTQ1, GCD10, SIS1, LST8, LYS9, FRE4, DSE4, YNR068C, RPL25, MDH2, RPS19A, SHR5, ZEO1, DUF1, IRA2, HST1, RTG1, TAT2,
PFA4, SGT2, HSP10, BUB3, STI1, CKB2, RTC5, RIO1, HRK1, MBF1, TYE7, PRT1, ATG41, YPL247C, HSP82, YAR1, GUP2, RPL5, TBF1, YPL108W, DPC25, SSE1, YFS1, SUV3, RPA135,
VMA13, RPL11A, RRG8, RRP15, CUR1, ORC4, SSA1, EFB1, BOI1, ILS1, COR1, HEK2, YBL029W, OLA1, REB1, REG2, SDH9, TAD2, KAR2, YGR146C-A, YIR018C-A, YLR285C-A, MCO10, AAP1

Proteomics - wt vs TF mutant (indirect evidence; Boy-Marcotte 1999, PMID 10411744). Strain MYY290. Condition: Heat-shock: Exponential-phase cells shifted from 25C to 38C. Genes positively regulated (17):
SSE2, HSP42, HSP78, SSA4, HSP12, HSP104, SSA2, DNM1, HSP60, HSC82, STI1, HSP82, SSE1, SSA1, SSA3, HSP26, UBC4

Northern blot - wt vs TF mutant (indirect evidence; Liu 1999, PMID 10480867). Strain S288c. Condition: Heat shock (41ºC for 16 min in SC-Met-Cys medium ). Genes positively regulated (3):
CPR6, STI1, SSE1

Western blot - wt vs TF mutant (indirect evidence; Liu 1999, PMID 10480867). Strain S288c. Condition: Heat shock (41ºC for1h in SC-Met-Cys medium ). Genes positively regulated (1):
YDJ1

Northern blot - wt vs TF mutant (indirect evidence; Amorós 2001, PMID 11260469). Strain S288c. Condition: Carbon source starvation. Genes positively regulated (2):
HSP104, HSP26

Northern blot - wt vs TF mutant (indirect evidence; Amorós 2001, PMID 11260469). Strain S288c. Condition: Heat shock. Genes positively regulated (2):
HSP104, HSP26

Northern blot - wt vs TF mutant (indirect evidence; Amorós 2001, PMID 11260469). Strain S288c. Condition: Osmotic stress. Genes positively regulated (2):
HSP104, HSP26

Northern blot - wt vs TF mutant (indirect evidence; Amorós 2001, PMID 11260469). Strain S288c. Condition: oxidative stress. Genes positively regulated (2):
HSP104, HSP26

lacZ - wt vs TF mutant (indirect evidence; Tachibana 2002, PMID 11940587). Strain S288c. Condition: Heat Shock 23ºC - 39ºC. Genes positively regulated (1):
MDJ1

Northern blot - wt vs TF mutant (indirect evidence; Hahn 2004, PMID 14612437). Strain MCY1093 HSFDELTACTA. Condition: Cell were grown in SC medium containing 2% glucose and then shifted to medium with 0.05% glucose. Genes positively regulated (1):
CUP1-1

Northern blot - wt vs TF mutant (indirect evidence; Hahn 2004, PMID 14612437). Strain MCY1093 HSFDELTACTA. Condition: Cell were grown in SC medium containing 2% glucose and then shifted to heat shocked at 39 .C. Genes positively regulated (1):
CUP1-2

Northern blot - wt vs TF mutant (indirect evidence; Yamamoto 2005, PMID 15647283). Strain S288c. Condition: YPD medium 39ºC (heat shock). Genes positively regulated (17):
SSE2, HSP30, HSP78, SSA4, CTT1, CUP1-1, HXT5, CWP1, PGM2, ALD3, PNS1, HSP82, YOP1, SSA1, SSA3, SIP4, MHP1

RT-PCR - wt vs TF mutant (indirect evidence; Imazu 2005, PMID 15947197). Strain HS126. Condition: Cells were grown in ESD medium lacking uracil at 28.C, and then the temperature was shifted to 39.C. Genes positively regulated (6):
SPI1, CUP1-1, CWP1, CPR6, ZEO1, HSP26

Northern blot - wt vs TF mutant (indirect evidence; Takemori 2006, PMID 16292667). Strain S288c. Condition: response to oxidative stress (induced by menadione); cells grown to mid-log phase in YPD. Genes positively regulated (1):
ERO1

 (Hahn 2006, PMID 16556235). Strain S288c. Genes regulated, sign not stated (1):
RPN4

RT-PCR - wt vs TF mutant (indirect evidence; Yamamoto 2007, PMID 17586717). Strain S288c. Condition: Diamide. Genes positively regulated (1):
BTN2

 (Yamamoto 2007, PMID 17586717). Strain S288c. Genes regulated, sign not stated (2):
CUP1-1, CUP1-2

RT-PCR - wt vs TF mutant (indirect evidence; Yamamoto 2007, PMID 17586717). Strain S288c. Condition: CDNB. Genes positively regulated (3):
SGT2, HSP10, SSA3

RT-PCR - wt vs TF mutant (indirect evidence; Bandhakavi 2008, PMID 18270585). Strain n/a. Condition: wt versus TF overexpression YPD media 25.C mid exp cells. Genes positively regulated (5):
HSP78, SSA4, GSY1, GSY2, SSA3

RT-PCR - wt vs TF mutant (indirect evidence; Yamamoto 2008, PMID 18359875). Strain HS170T. Condition: wt versus hsf1 R206S-H220R ( arginine to serine at residue 206 and histidine to arginine at residue 220) ESD media lacking uracil   heat shock(temperature shift from 28.C to 37.C for 1h and  then 48.C. Genes positively regulated (2):
RPN4, CPR6

 (Silar 1991, PMID 1996089). Strain S288c. Genes regulated, sign not stated (2):
CUP1-1, CUP1-2

Northern blot - wt vs TF mutant (indirect evidence; Smith 1991, PMID 2017170). Strain S288c. Condition: Cells were grown in SD medium at 23°C. Cells were harvested 30 min after a shift to 37°C. Genes positively regulated (1):
SSA1

Microarray analysis - wt vs TF mutant (indirect evidence; Reimand 2010, PMID 20385592). Strain S288c. Condition: YPD medium; mid-log phase. Genes negatively regulated (1):
YAL056C-A

RT-PCR - wt vs TF overexpression (indirect evidence; Wang 2010, PMID 20542918). Strain S288c. Condition: Sgal-Ura_His media + Heat Shock. Genes positively regulated (4):
SSE2, HSP12, HSP82, SSA3

 (Boorstein 1990, PMID 2121731). Strain S288c. Genes regulated, sign not stated (1):
SSA4

Microarray analysis - wt vs TF overexpression (indirect evidence; Hou 2014, PMID 24237754). Strain S288c. Condition: DTT inhibition. Genes positively regulated (5):
SSE2, SEC15, ERV29, UFD4, HLJ1

Microarray analysis - wt vs TF overexpression (indirect evidence; Hou 2014, PMID 24237754). Strain S288c. Condition: DTT inhibition. Genes negatively regulated (2):
UBA2, SEC63

RT-PCR - wt vs TF mutant (indirect evidence; Cho 2014, PMID 24894977). Strain S288c. Condition: Grown to early exponential phase, andthen incubated in the presence of 10% ethanol. Genes positively regulated (1):
BTN2

Net-seq (indirect evidence; Solís 2016, PMID 27320198). Strain S288c. Condition: basal conditions. Genes positively regulated (18):
FES1, HSP42, AHA1, HSP78, MDJ1, BTN2, HSP104, SSA2, CPR6, HSC82, HCH1, YDJ1, SIS1, STI1, MBF1, HSP82, CUR1, SSA1

RT-PCR - wt vs TF mutant (indirect evidence; de Jonge 2017, PMID 27979920). Strain S288C. Condition: SC medium. Genes negatively regulated (21):
FES1, RPN4, HSP42, AHA1, HSP78, MDJ1, BTN2, RTS3, HSP104, CPR6, HSP60, HSC82, HCH1, YDJ1, SIS1, HSP10, STI1, MBF1, SSE1, CUR1, SSA1

lacZ - wt vs TF mutant (indirect evidence; Natkańska 2017, PMID 27984092). Strain S288c. Condition: diauxic shift. Genes positively regulated (1):
HSP31

lacZ - wt vs TF mutant (indirect evidence; Natkańska 2017, PMID 27984092). Strain S288c. Condition: 2 h to 7% ethanol (2H). Genes positively regulated (1):
HSP31

lacZ - wt vs TF mutant (indirect evidence; Natkańska 2017, PMID 27984092). Strain S288c. Condition: 0.5 mM methylglyoxal (2H). Genes positively regulated (1):
HSP31

lacZ - wt vs TF mutant (indirect evidence; Natkańska 2017, PMID 27984092). Strain S288c. Condition: 10% glycerol (2H). Genes positively regulated (1):
HSP31

lacZ - wt vs TF mutant (indirect evidence; Natkańska 2017, PMID 27984092). Strain S288c. Condition: 0.3% acetic acid (2H). Genes positively regulated (1):
HSP31

Western blot - wt vs TF mutant (indirect evidence; Krakowiak 2018, PMID 29393852). Strain W303. Condition: SDC media. Genes positively regulated (2):
SSA2, SSA1

NAC-seq (nascent mRNA-sequencing) (indirect evidence; Pincus 2018, PMID 30332327). Strain BY4741. Condition: YPDA (with  0.002% adenine) Rapamycin (1 microM), non-heat shock. Genes positively regulated (18):
FES1, HSP42, AHA1, HSP78, MDJ1, BTN2, HSP104, SSA2, CPR6, HSC82, HCH1, YDJ1, SIS1, STI1, MBF1, HSP82, CUR1, SSA1

RT-PCR - wt vs GOF TF (indirect evidence; PMID 36327976). Strain DPY001. Condition: YPD medium. Genes positively regulated (2):
SSA4, SSA2

RT-PCR - wt vs GOF TF (indirect evidence; PMID 36327976). Strain DPY001. Condition: YPD medium + heat shock (39ºC). Genes positively regulated (2):
SSA4, HSP104

RT-PCR - wt vs TF overexpression (indirect evidence; PMID 37118827). Strain ISH. Condition: YPD medium. Genes positively regulated (2):
HSP30, ATF1

RT-PCR - wt vs TF overexpression (indirect evidence; PMID 37118827). Strain ISH. Condition: YPD medium. Genes negatively regulated (2):
HAC1, IRE1

EGFP - wt vs TF overexpression (indirect evidence; PMID 37118827). Strain ISH. Condition: YPD medium. Genes positively regulated (3):
TDH3, ENO2, FBA1

Western blot - wt vs TF mutant (indirect evidence; PMID 37467033). Strain BY4743 . Condition: SD medium. Genes positively regulated (3):
FES1, HSP104, SSE1

Western blot - wt vs TF mutant (indirect evidence; PMID 37467033). Strain BY4743 . Condition: SD medium + heat shock (39ºC). Genes positively regulated (3):
FES1, HSP42, HSP104

 (Sewell 1995, PMID 7559639). Strain S288c. Genes regulated, sign not stated (2):
CUP1-1, CUP1-2

Western blot - wt vs TF mutant (indirect evidence; Halladay 1995, PMID 7651408). Strain S288c. Condition: growth at 23 and 34ºC; ?ssa1/2 background with low activity allele. Genes negatively regulated (2):
SSB1, SSB2

Western blot - wt vs TF mutant (indirect evidence; Halladay 1995, PMID 7651408). Strain S288c. Condition: growth at 34ºC; ?ssa1/2 background with low activity allele. Genes positively regulated (1):
HSP104

Western blot - wt vs TF mutant (indirect evidence; Halladay 1995, PMID 7651408). Strain S288c. Condition: growth at 23 and 34ºC; ?ssa1/2 background with low activity allele. Genes positively regulated (1):
SSA3

Northern blot - wt vs TF mutant (indirect evidence; Halladay 1995, PMID 7651408). Strain S288c. Condition: early response to heat shock (23 to 39ºC); low activity allele. Genes positively regulated (1):
HSP26

 (Tamai 1994, PMID 7969152). Strain S288c. Genes regulated, sign not stated (2):
CUP1-1, CUP1-2

Proteomics - wt vs TF mutant (indirect evidence; Zarzov 1997, PMID 9296388). Strain S288c. Condition: 24oC/37oC - heat shock. Genes positively regulated (2):
HSC82, HSP82

Northern blot - wt vs TF mutant (indirect evidence; Treger 1998, PMID 9756934). Strain JT659. Condition: Heat-shock treatment. Genes positively regulated (4):
HSP12, HSP82, SSA3, HSP26

Microarray analysis - WT vs TF Under-expression (indirect evidence; Yamamoto 2005, PMID 15647283). Strain HS126. Condition: Cells were grown in YPD medium at 28 °C to an optical density of 1.0 at 600 nm, and then the temperature was shifted to 39 °C. Genes negatively regulated (197):
PHO3, MUD1, ATG42, YSW1, SLI15, EXO5, UMP1, RPS9B, RPL21A, MCM7, ARO4, MRPS5, POP4, SSH1, RRP7, BIK1, RNQ1, SSK22, HXT15, GYP7, RPL35A, PCL9, YDL172C, CDC9, LDB17,
RPL35B, HEM25, THI3, TRP1, RPL4B, REG1, LYS14, YDR109C, PDS1, MRX16, SUP35, SCC2, EBS1, SUR2, SRB7, UTP4, YDR327W, GPI8, VPS74, SPT3, RPB7, YDR417C, RPL12B, YDR442W, RPS18A,
STP1, YDR537C, YDR541C, SNU13, SER3, RTT105, KAP123, SWI4, COG3, YER158C, ECM32, YFL066C, YFL064C, SWP82, FRS2, ROG3, RPL2A, PDE1, SDT1, COG1, SKI8, RPS26A, RPL28, YGL102C, SCY1,
YGL072C, AFT1, SDS23, RPL30, EFM5, KSS1, TWF1, GCD2, VMA21, ASN2, PEX4, TPO2, TIF4631, TIM13, TYS1, PMT6, RPS0A, CRM1, MGA1, MES1, YHL049C, NPR3, YHL017W, RPL14B, QNS1,
NDT80, RPL42B, ROF1, FLO5, COA1, PAN6, RRT14, HPM1, YIL060W, YIR043C, NUC1, SOP4, RPL17B, RRN7, YJL015C, TMA22, MDE1, LOS1, MTR2, RPL17A, KDX1, RCN1, CCE1, TIF1, PAU18,
RPL8B, RPS0B, OSW2, RPL22A, RFU1, KIN2, YPS1, ACE2, TIS11, RPS31, SKG3, VPS34, ILV5, PUN1, PGA3, RPS1B, RPS18B, FMS1, RCO1, STO1, TIF34, YMR206W, RPL20A, YNL190W, MLF3,
TOM7, YNL046W, YIP3, TRM112, YNR061C, ENB1, RIB4, RRI2, RPP2A, TOS7, RCL1, UTP23, CIN5, BUD21, NUP1, VAM3, RIO1, THI80, RPB2, MCA1, STE4, GCD1, CAF20, SNF2, RRG7,
FEX1, SRP68, ETL1, PXA1, MUK1, YPL068C, SWI1, TIF5, FCY1, GRS2, CLB5, YBL094C, RPL32, RIB1, CST26, TCM62, RPL19A, POL30, KHA1, BNA3, VPS53, CSH1

Microarray analysis - WT vs TF Under-expression (indirect evidence; Yamamoto 2005, PMID 15647283). Strain HS126. Condition: Cells were grown in YPD medium at 28 °C to an optical density of 1.0 at 600 nm, and then the temperature was shifted to 39 °C. Genes positively regulated (62):
FES1, CYC8, TPS1, SSE2, SAT4, YCR013C, PHO2, DNF2, TAF12, CPR1, HSP78, PIB1, MCM3, RGI1, SSA4, HXK1, COX13, PDR1, ZPR1, RIE1, RIM4, QCR10, SOD2, GRE3, SLM1,
PDR11, ATG36, NIT2, SSC1, MCR1, SDH3, COX12, YLR345W, ATG33, TSL1, FET3, YIM1, ALD2, ICY1, YGP1, HHT2, YNR014W, SIN3, SGT2, STI1, AZF1, PNS1, WTM1, TYE7, ALD4,
HSP82, MRN1, CUP9, SSE1, ALD6, LSP1, YPR077C, SSA1, PET112, OLA1, HSP26, IMP21

Microarray analysis - wt vs TF mutant (indirect evidence; Yamamoto 2005, PMID 15647283). Strain S288c. Condition: YPD medium 39ºC (heat shock). Genes positively regulated (35):
APA1, PGK1, HSP42, AHA1, SPI1, MDJ1, HSP12, PNC1, VPS62, BTN2, CUP1-1, CUP1-2, RTC3, ENO2, ROQ1, UGP1, HSP104, SSA2, POM33, PER33, AHP1, CPR6, TMA10, ERO1, CYB2,
HOR7, YDJ1, SIS1, ZEO1, DDR2, OPI10, HSP10, TIP1, UBC4, KAR2

Microarray analysis - wt vs TF overexpression (indirect evidence; Chua 2006, PMID 16880382). Condition: Cells grown in selective medium supplemented with 2% raffinose before induction with 2% galactose for 3 h. Genes positively regulated (186):
FES1, CNS1, SSE2, FTH1, ENP1, SPO23, SAF1, VBA2, SUL1, YCL068C, APA1, MGR1, HSP30, OCA4, YCR102C, HBT1, INH1, DLD1, UGX2, CMR1, YDL038C, RMD1, FAL1, CPP3, NRG1,
MAK21, PAA1, SPO71, CPR1, HSP42, ARG82, ATC1, YDR222W, SSD1, PIB1, PHO92, DIT1, JIP4, EMI2, GLY1, YEF1, EDC2, MEI4, ACA1, HOM3, YER079W, PMD1, SPI1, HSP12, WWM1,
SMC2, KEX1, YGR126W, BTN2, ECL1, RTS3, PBP1, SNG1, YPP1, ADE3, CRM1, ENO1, BGL2, ERV29, CBP2, MUP3, SBP1, ECM29, WSC4, FSH1, RTC3, GRE3, CDC12, SPS100, LIN1,
YAP1801, OYE2, SSP1, ESL1, POG1, PRM5, HOS4, YIL108W, PFK26, PRK1, ATG45, YKE4, DOT5, ROQ1, RAD26, TAH11, RAD7, STE24, FAT3, SDH3, KTI12, MIF2, YKL070W, TCD2, RHO4,
YKR075C, JLP1, YLL056C, YLL032C, HSP104, SSA2, RSC58, PER33, EMP46, XDJ1, AHP1, TML25, YKE2, ERO1, YML053C, VPS71, YET2, FAR3, YMR155W, MMT1, YMR181C, HSC82, HFA1, DML1, SCJ1,
RRP5, ADG3, MLO1, SEC21, LYP1, MPA43, ATG2, YNL234W, RRG9, SLZ1, SKO1, BCL1, URK1, SOL1, BSC5, PPM2, SPE2, DNL4, SGT2, STI1, HMS1, AKR2, TMC1, NUP1, CRC1,
THI72, TPO4, TYE7, SRP68, YAR1, MMT2, YIG1, OYE3, MRX4, PRP46, SSE1, PDR12, LEE1, MET31, SKS1, AEP3, HAT1, RLF2, ARP7, YTH1, MRD1, YLH47, URN1, CYS3, SSA1,
SSA3, RIB1, TIP1, HSP26, UBC4, SIP4, ARG3, UTP18, MHP1, KAR2, SDC25

Microarray analysis - wt vs TF overexpression (indirect evidence; Chua 2006, PMID 16880382). Condition: Cells grown in selective medium supplemented with 2% raffinose before induction with 2% galactose for 3 h. Genes negatively regulated (97):
AGP2, ADH5, MRPS9, YPC1, MBA1, OM14, MRPS5, YCL002C, ADY2, SYP1, HO, RSM10, MTQ2, YDR239C, YDR249C, MRPL35, MRP1, ARH1, STL1, PRB1, CHO1, DSE1, IGD1, YFR035C, RMR1,
DOC1, SAP4, PYC1, CDH1, YGR067C, CLB1, YHB1, MPC3, YHR033W, MSR1, FUR1, MRPL6, RRT14, RPI1, RGI2, BAR1, SQT1, REE1, ELO1, ASG7, INO1, GLG2, CYC1, RSM26, ILM1,
IBA57, BAT2, COS9, GEX2, ADY4, EST1, TOP3, YSH1, ACO1, HUG1, PRP39, YMR085W, CTF13, EPO1, CIN4, FET4, IPI3, IBD2, ALF1, MFA2, AAH1, POL1, IDH1, CIT1, TIM23,
NDJ1, PKH2, ARG1, TAT2, CYT1, SER1, SFG1, DIP5, MRPL40, ODC1, GCR1, PDH1, BDH1, ACS1, ECM13, FUS3, ACH1, CDS1, SCO1, TAX4, MRPL8, SDH9

Microarray analysis - wt vs TF mutant (indirect evidence; Eastmond 2006, PMID 16926161). Strain W303-1A. Condition: Cells grown in YPAD at 30.C to mid-log phase (A600 of 0.5) submitted to heat-shock (37.C, 15 min). Genes positively regulated (482):
SEO1, TDA8, FLO9, TIM12, TKL2, AGP2, YBR137W, ATG42, SSE2, NPL4, PCH2, DER1, SDS24, OM14, THI2, VVS1, SHG1, PAF1, HAB1, SUL1, PHO89, HMLALPHA1, CHA1, PRD1, SPS22,
POF1, MGR1, YCL042W, GLK1, FUS1, YCL001W-A, SRD1, RRT12, ATG15, FUB1, YCR099C, MPH2, YPD1, HBT1, FMP45, GDH2, PRR2, YDL211C, RTN2, NUS1, INH1, UGX2, LDB17, STF1, RPP1B,
YDL124W, HEM25, YDL114W, TMA17, MSS2, PMT5, UBX3, NDE2, YDL057W, MRX9, DIA3, GPD1, GPM2, NTH1, MLG1, GCV1, ATG31, NSI1, CPP3, TGL2, UBC5, OCA6, DOA4, FMP16, HSP42,
CSN9, AHA1, ADR1, SPR28, COX20, FMN1, HSP78, MTH1, HNT2, SWA2, GGA1, SEM1, PHO92, ARO10, URH1, PDR15, DFM1, LPP1, EUG1, FPR2, HLR1, STL1, IRC4, DLD3, PAU2,
YEF1, CYC7, MMS21, UBC8, MIG3, PHM8, MEI4, PET117, CEM1, GPP2, YER079W, SHC1, SSA4, AVT6, VFA1, MAG1, DDI1, SPI1, GCG1, RAD24, TMT1, DMC1, OTU1, LAM5, MDJ1,
HSP12, YFL012W, YPI1, ULI1, CDC26, ERJ5, KEG1, RPN12, HXK1, YPS5, RMR1, PDE1, YGL230C, POX1, STR3, ATG1, SPO74, RCK1, AMS1, YGL138C, SOH1, SCS3, GPG1, ARO5, VPS73,
PYC1, PRM8, ALG13, PNC1, HOP2, STF2, NMA2, MSP1, GSC2, NQM1, GID10, PDC6, CLB6, BTN2, THI4, YGR153W, LSC2, COQ6, GND2, RAD2, YGR273C, ERV29, ECM29, SPO11, AIM17,
YHL012W, SHU1, YSC84, ARG4, DOG2, DOG1, SAE3, RTC3, HXT5, GRE3, YHR112C, ARO9, YHR138C, YHR140W, GUT2, YIL108W, YIL102C, XBP1, SGA1, HOP1, PRM2, YKE4, YIL014C-A, EGH1, IMA4,
HXT9, REE1, IMA5, YJL213W, SET2, FMP33, INO1, ROQ1, NCA3, MEF2, COX16, REC107, LSM8, POL32, CYC1, KCH1, OPI3, BNA2, YJR079W, IME1, SFC1, YJR096W, YUH1, ECM27, LIH1,
JHD2, DAN4, THI11, HXT16, SOR1, SRY1, ADD66, MNN4, STE3, TPO5, MCD4, PIR3, SSH4, YKL107W, APE1, MUD2, LHS1, ELM1, RGT1, GPX1, SKA1, CDC16, FPT1, YKR015C, YKR041W,
TRK2, KTR2, MTD1, SIR1, GEX2, JLP1, UBI4, IRC19, HSP104, COX17, YLR001C, GAT3, YLR030W, EMA19, OSW2, SHM2, EMP46, LCL2, YLR125W, YLR126C, PEP3, GID11, RNH203, IDP2, TFS1,
PBA1, HRD3, CPR6, COA4, SYM1, BOP2, PUT7, ECI1, SEC72, CDA1, CDA2, TMA10, YLR345W, LUG1, ATG33, BLS1, ATG17, SPP382, CAR2, GMC2, NBP1, ERO1, MSC1, RAD10, YML083C,
SMA2, CAT2, USA1, SEC59, SPO20, UBC7, TAP42, YET2, YMR090W, CTF13, SNO1, SNZ1, SPG4, MED11, SHH3, ADE17, REC114, PSO2, RIM13, MSS11, ALD3, ALD2, DDR48, PAI3, SIP18,
CTL1, ADD37, YMR187C, GCV2, SPG5, YMR196W, SCJ1, ESC1, ADG3, GAD1, YMR262W, URA10, CAT8, ADH2, YMR315W, SNO4, SNZ2, HXT14, ZIM17, RIM21, HCH1, GOR1, MPA43, SPS18, SPS19,
YNL194C, CUZ1, FYV6, MLS1, YNL115C, CYB5, YNL092W, MTQ1, VAC7, SFB2, NCE103, SAM50, PBI2, IDP3, SIS1, LST8, CIT1, SEC12, BSC5, COS10, YOL162W, FRE7, SPT20, YOL131W, MCH4,
RRI2, MPD2, PHM7, ATG19, SDH5, MAM3, THI20, RRT8, LDS2, SIL1, IFM1, HRD1, STI1, CYC2, VAM10, RTS2, KTR1, CRC1, PNS1, DCS2, MED4, HEM15, GSP2, PTP2, MCT1,
DFR1, CLP1, MPD1, YOR289W, YOR292C, FAA1, PMT3, KRE5, UBC11, PYK2, YOR365C, ALD4, FRE3, FDH1, THI21, VIK1, YPL247C, HSP82, FMP40, YIG1, BEM4, RNY1, YPL113C, CAR1, GDE1,
YPL108W, LGE1, LEE1, SRL4, SMA1, ECM23, MRPS16, PDH1, ICL2, REC8, CSR2, SMK1, YPR078C, MRL1, SUE1, TPO3, GPH1, HPA2, GCV3, DFP1, FLO1, MIX23, ECM21, SCS22, SSA3,
PRX1, ECM13, RIB1, LSM2, ETR1, EDS1, FIG1, GIP1, ZTA1, FMP23, REG2, RFS1, YBR053C, YBR062C, HSP26, SIP4, SMC3, JEM1, MPM1, BIT61, IKS1, ZAP1, PEP8, SDH9, YJL043W,
LOH1, IRC18, KAR2, BET4, YLL017W, YBR219C, ALD1

Microarray analysis - WT vs TF Deletion (indirect evidence; Reimand 2010, PMID 20385592). Strain BY4741; S288C; R1158. Condition: Standard YPD conditions Dataset ewxtracted from The Longhorn Array Database (LAD). Transcription factor gene deletion. Genes negatively regulated (380):
YAL065C, YAL064W, VID24, TPS1, CDC28, POP7, MBA1, MED8, DUR12, SWC5, YBR232C, ABD1, SPO23, MRPS5, RIB5, MRPL27, HMLALPHA2, PEX34, KTA1, YCL042W, GLK1, GRX1, LSB5, MXR2, STE50,
AGP1, MRPL32, CIT2, DFP3, ADY2, MATALPHA2, IMG1, HMRA2, PAR32, YDL172C, YDL124W, QRI1, STP4, MRX9, ATP16, PST1, TGL2, MRX14, HST4, DON1, YDR278C, MHR1, ATP5, MRPL35, TIM11,
PEP7, GGA1, MRP20, TSA2, TFB3, MRPL28, MZM1, RML2, UBC8, PRE1, CHZ1, YER138W-A, GCG1, YFL068W, SNZ3, AAD6, AGX1, ROG3, ULI1, KEG1, YFR056C, IRC7, ANK1, OST5, BOL2,
COX13, CUP2, AMS1, MF(ALPHA)2, MMS2, YGL074C, PYC1, ALG13, ERP6, STF2, MCY1, UGA1, MRPL25, TWF1, DBF2, SHY1, MEP1, YGR122C-A, PHB1, PEX4, ECL1, YGR153W, MRPS35, PEX35, CBP4,
QCR9, CIR1, YGR219W, MRPL9, NAS6, COQ6, RTT102, ECM34, ARN1, YHL026C, AIM17, DUR3, OTU2, QCR10, YSC83, RRF1, VMA22, PPE1, ANS1, SPO12, ROF1, SMN1, CRG1, YIL165C, COA1,
TPM2, PFK26, FMC1, FYV10, RSM25, MAM33, YRB2, BCY1, VID28, DAL7, HYR1, REE1, HSP150, TIM17, IRC9, MIR1, YJR079W, YJR098C, LIH1, ENT3, TIM8, BAT2, YJR149W, COS5, SRY1,
PIR3, NNR2, MCR1, SDH3, MRPL31, RCI50, APE1, CYT2, CSE4, HCS1, ATP7, MRP17, YPT52, GAP1, UTH1, ECM4, UBI4, SNF7, COX12, NRS1, FYV7, MEF1, XYL2, FMP25, ALT1,
GIS3, APC9, LCL2, TML25, SRN2, YPS1, YLR123C, YLR124W, PUT1, MAS1, TFS1, MMR1, COQ9, MSS51, QRI5, HMX1, YLR225C, EST1, LIP2, YLR255C, BOP2, DCS1, SMD2, SEC72, YLR294C,
SPH1, CDC3, NIT3, LUG1, DCR2, ATG17, TDA5, ATG23, LSM3, MSC1, YML122C, NDI1, TSL1, YML083C, CPR3, POB3, RCF1, YMR007W, PLB1, UBC7, MSS1, RCH1, ARA2, YMR046W-A, FAR3,
ARG7, YMR090W, PGM2, HFD1, YMR158C-A, CVM1, PAI3, ADD37, RTP1, SPG5, MRPL24, INP1, SCJ1, ADG3, GAD1, HOR7, PET111, TMA23, YKU70, NGL2, HSH155, YMR304C-A, YMR315W, YRF1-6, SNZ2,
THI12, ZIM17, MRPL10, MET2, GOR1, MRPL17, LAP3, YTP1, JJJ1, YNL208W, YNL171C, YNL165W, YGP1, MEP2, YNL134C, END3, SWS2, TPM1, OCA2, POR1, SNI445, NCE103, BCL1, YNL034W, MRP7,
POP2, ESF2, HXT11, MCH4, SDH5, NBA1, INP54, ARG1, THI20, DDR2, RRT8, NTG2, SIL1, YOL024W, IFM1, YOL013W-A, HRD1, PLB3, MDM12, YOR024W, BUB3, PEP12, CYT1, VAM10, UFE1,
RTS2, DIA2, PTC5, VPS17, PEX27, PTP2, MCP1, ESA1, HNT3, RPT4, GPN2, YOR268C, HEM4, FSH3, PLP2, MPD1, YOR289W, ISW2, YOR333C, YOR338W, GDH1, YOR389W, YRF1-7, HSP32, YPL278C,
DIP5, CUB1, CHP1, MRPL40, MRP51, CAR1, DPC25, LCL1, LEE1, YPL035C, SRL4, ULP1, ULA1, YPR002C-A, GLN1, ERV2, TIP41, MSF1, JID1, ISA2, MEP3, GPH1, GDH3, CLN3, FRT2,
NTG1, SPO7, TFC3, YBL107W-A, MRP21, IAI11, MRPL16, COQ1, UGA2, YBR012C, POA1, SCO2, PDX3, YBR053C, YRO2, AKL1, TIP1, YJL086C, PRY1, ICS3, YJL068C, YJL067W, MPM1, MRPL8, CHM7,
IMP21, YGR109W-B, YIL171W, HXT12, YPL257W-B

Microarray analysis - WT vs TF Deletion (indirect evidence; Reimand 2010, PMID 20385592). Strain BY4741; S288C; R1158. Condition: Standard YPD conditions Dataset ewxtracted from The Longhorn Array Database (LAD). Transcription factor gene deletion. Genes positively regulated (702):
PHO3, PHO5, YMC2, TEF2, VMA2, MAK5, SUP45, ADH5, ICS2, AMN1, TOS1, RPS6B, GDT1, RPS9B, RPL21A, PGI1, MCM7, YBR220C, AAG1, ARO4, DUT1, TSC10, SSH1, APE3, PHO89,
KRR1, APA1, SRO9, HIS4, PGK1, YCR013C, HSP30, RPS14A, ELO2, RRP43, TUP1, YCR087C-A, SSB1, YDL228C, TRM8, SEC31, RPL35A, VMA1, SFA1, BPL1, RPL35B, RPP1B, YDL129W, VCX1, PCL2,
